Pathway figure: Crosstalk between KRAS, SRC and YAP Signaling in Pancreatic Cancer: Interactions Leading to Aggressive Disease and Drug Resistance
Paper: Crosstalk between KRAS, SRC and YAP Signaling in Pancreatic Cancer: Interactions Leading to Aggressive Disease and Drug Resistance. Enrique Rozengurt, et al. Cancers (Basel). 2021 Oct;13(20):5126. PMC8533944, F2
Text mining of the figure suggests these Homo sapiens genes: LATS1, AREG, FOS, PTF1A, MYC, EGFR, GRB2

Caption: Opposite effects of SFK-mediated phosphorylation on KRAS and YAP function. SFK-mediated KRAS phosphorylation on Tyr32 and Tyr64 inhibits KRAS signaling by decreasing affinity for the RBD of effectors (e.g., RAF). Concomitantly, SFK activates YAP via Hippo-dependent pathway by repression of LATS1/2 and/or Hippo-independent direct tyrosine phosphorylation, including phosphorylation of YAP at Tyr357. SFK-mediated YAP activation leads to nuclear import and complex formation with the transcription factors of the TEAD family, leading to increase expression of many genes that regulate cell survival, proliferation, EMT, mitosis, adaptation to hypoxia and release of factors that induce autocrine/paracrine stimulation of EGFR, including amphyregulin (AREG). The tyrosine phosphatase SHP2 opposes SFK-mediated phosphorylation, thereby reactivating KRAS but inactivating YAP. RAS dimers lead to RAF/MEK/ERK activation. In turn, ERK phosphorylates multiple substrates, leading to increased expression of c-FOS, stabilization of c-MYC and activation of the p90 ribosomal S6 kinases (RSK). MYC inhibits the transcription factor PTF-1A, which controls the expansion of pancreatic progenitor cells and the acinar cell lineage. ERK and RSK lead to mTORC1 activation (omitted in the scheme for clarity). ERK also phosphorylates and inhibits upstream elements of the pathway (e.g., RAF and SOS), thus mediating feedback regulation that fine-tunes the activity of the pathway. Blue lines represent stimulation. Red lines represent inhibition. Please also see the main text for additional details.
